Pathways to AT2 cell injury/dysfunction defined by using mutant proSP-C isoforms as prototype substrates
Lost after translation: insights from pulmonary surfactant for understanding the role of alveolar epithelial dysfunction and cellular quality control in fibrotic lung disease. Surafel Mulugeta, et al. Am J Physiol Lung Cell Mol Physiol. 2015 Sep 15;309(6):L507-L525. PMC4572416, F3

Pathways to AT2 cell injury/dysfunction defined by using mutant proSP-C isoforms as prototype substrates. The expression of proSP-C mutants can produce 1 of 2 profiles of aberrant cellular responses. Misfolding BRICHOS proSP-C (Group A1): ER stress marks the state in which the UPR can no longer maintain ER homeostasis because of overwhelming expression of misfolded SP-C, leading to a cascade of cellular disruption and injury: 1) Dysfunction of ERAD due to an overloaded and defective UPS. This event can be further exacerbated by second hits such as cigarette smoke and viruses. 2) ER stress-dependent recruitment of TRAF2 by IRE1 to activate JNK that promotes upregulation and release of cytokines. 3) Induction of apoptotic pathways by ER stress-induced activation of either the PERK/EIF2α/ATF4 network to trigger CHOP activation, IRE1/TRAF2 activation of caspase 4/12, and/or cytochrome c release from dysfunctional mitochondria. All 3 intersect downstream at the activation of caspase 3. 4) A failure of aggresomal compartmentalization or autophagy also contributes to the eventual accumulation of toxic macroaggregates. Mistrafficked Linker (non-BRICHOS) proSP-C (Group B): mutations in the COOH-terminus outside BRICHOS domain of proSP-C reported to date appear to be initially mistargeted to the plasma membrane via a constitutive pathway. Because of proper processing failure, proSP-C in the plasma membrane can be reinternalized and trafficked through early endosomes to late endosomes (LE)/MVB. The enhanced presence of aberrantly trafficked and misprocessed proSP-C in these compartments leads to a functional disruption of normal endosome/amphisome/lysosome turnover within the autophagic machinery that ultimately results in a distal block in autophagy. Such a block leads to the accumulation of abnormally large autophagic vacuoles containing undegraded, organellar, and proteinaceous debris populated with autophagy markers including LC3 and P62, as well as parkin, a protein critical for autophagy-dependent removal of dysfunctional mitochondria (i.e., mitophagy). *Potential sites for organelle disruption by the expression of mistrafficked proSP-C.

Text mining of the figure suggests these Homo sapiens genes: EEA1, LAMP1, CD63, ATF4, TRAF2
